Relations of Homo sapiens FRMD7 in Comparative Toxicogenomics Database, through Pathway Commons

FRMD7 is affected by 1-chloro-2,4-dinitrobenzene; N(alpha)-methyl-L-tryptophan [PMID 31054353]; S-(1,2-dichlorovinyl)-L-cysteine [PMID 35811015]; benzo[a]pyrene [PMID 27901495]; lipopolysaccharide [PMID 35811015]; valproic acid [PMID 29154799].